Organism: Mus musculus
Source: miRTarBase
Content: experimentally tested microRNA to target interactions; genes are those of the organism named

Weak evidence from HITS-CLIP聽, PMID 24038734 (6):
Osbpl10, Entpd4, Ang, Mapk8ip2, Fbxo6, Igfbp4

microRNA: hsa-miR-3652
